TGDS (Homo sapiens): relations recorded in Comparative Toxicogenomics Database
Pathway Commons computed the links between genes from records about chemicals. Many just mean that two genes share a chemical or a treatment in the cited papers.

TGDS is affected by 17beta-estradiol [PMID 21453500]; 2,2',4,4'-Tetrabromodiphenyl ether [PMID 19095052]; 2-methylcholine [PMID 21179406]; CGP 52608 [PMID 28238834]; Delta(9)-tetrahydrocannabinol [PMID 29691375]; N(alpha)-methyl-L-tryptophan [PMID 31054353]; Vincristine [PMID 23649840]; Zinc deficiency [PMID 22171008]; aflatoxin M1 [PMID 30928695]; benzo[a]pyrene [PMID 27901495]; benzo[a]pyrene diol epoxide I [PMID 20018196]; bisphenol A [PMID 27685785]; cyclosporin A [PMID 20106945, 25562108]; dicrotophos [PMID 28302478]; methyl methanesulfonate [PMID 23649840]; perfluorooctane-1-sulfonic acid [PMID 27153767]; phenobarbital [PMID 19159669]; progesterone [PMID 21453500]; sunitinib [PMID 31533062]; tunicamycin [PMID 22378314]; valproic acid [PMID 23179753, 25979313, 37505509].
TGDS is in a complex with RORA.